Organism: Escherichia coli K-12 MG1655
Source: ECMDB

## Proteins
Beta-lactamase (ampC, b4150, P00811); D-alanyl-D-alanine carboxypeptidase dacA (dacA, b0632, P0AEB2)

## Metabolites
Water; beta-Lactam

Pathway: Penicillin and cephalosporin biosynthesis (ec00311)